Target: WFDC8
Organism: Homo sapiens
Identifier: Q8IUA0
Protein name: WAP four-disulfide core domain protein 8

Regulation collected from pathway and interaction resources:
- E2F4 (Transcription factor E2F4) regulates transcription of WFDC8 [HTRIdb; PMID 17531812]

Intercellular roles and location: ecm, extracellular, secreted, secreted peptidase inhibitor, transmembrane